Organism: Bacteroides fragilis (strain YCH46)

Sub-pathway: D-fructose 6-phosphate from N-acetylneuraminate
Step 5 of 5: Glucosamine-6-phosphate deaminase, gene nagB (BF0984), UniProt Q64XP2, EC 3.5.99.6
  alpha-D-glucosamine 6-phosphate + H2O = beta-D-fructose 6-phosphate + NH4(+) [RHEA:12172]
  Regulation: Allosterically activated by N-acetylglucosamine 6-phosphate (GlcNAc6P).
  Evidence for the pathway: by sequence model

Pathway: N-acetylneuraminate degradation (amino-sugar metabolism) in Bacteroides fragilis (strain YCH46).
